SEC61B (Sec61 beta subunit)
Signalling relations curated in SPIKE. Organism: Homo sapiens.

Interacts with: SSR1 (IP) [PMID 17380188]